Mitochondrial metabolic dysfunction drives innate immune activation and promotes atherosclerotic progression
Mitochondrial homeostasis: the central hub governing the progression of atherosclerosis. Hao Liu, et al. Precis Clin Med. 2026 Jun;9(2). PMC13070710, F1

Mechanism by which mitochondrial metabolic dysfunction drives innate immune activation and promotes atherosclerotic progression. This figure illustrates how mitochondrial metabolic dysfunction contributes to the development of atherosclerosis. It first depicts impaired function of the ETC, including the inhibition of Complexes I, III, and IV, leading to the accumulation of reduced nicotinamide adenine dinucleotide (NADH) and reduced flavin adenine dinucleotide (FADH₂) in the mitochondrial matrix, as well as the induction of reverse electron transport (RET) and mitochondrial ROS production. Concurrently, dysfunction of multiple key enzymes in the TCA cycle [e.g. citrate synthase, isocitrate dehydrogenase 3 (IDH3), α-ketoglutarate dehydrogenase (α-KGDH), fumarate hydratase (FH), succinate dehydrogenase (SDH), malate dehydrogenase 2 (MDH2)] results in the accumulation of metabolites such as succinate. On the inner mitochondrial membrane, impaired oxidative phosphorylation (OXPHOS) and reduced activity of adenosine triphosphate synthase lead to insufficient ATP production. Increased OMM permeability mediated by the outer membrane channel protein voltage-dependent anion channel 1 (VDAC1) and BAX/BAK proteins facilitates the release of mtDNA into the cytoplasm. The released mtDNA is recognized by cGAS, which generates cyclic GMP-AMP (cGAMP) to activate STING. Activated STING recruits and phosphorylates TANK-binding kinase 1 (TBK1) and interferon regulatory factor 3 (IRF3), ultimately inducing the production of type I interferon-β (IFN-β). Meanwhile, accumulated succinate stabilizes hypoxia-inducible factor 1 alpha (HIF-1α) and promotes the activation of the absent in melanoma 2 (AIM2) inflammasome, leading to the secretion of Interleukin-1β (IL-1β). The right side of the figure shows how the aforementioned mitochondrial metabolic disorders, activation of the mtDNA–cGAS–STING pathway, and release of inflammatory factors collectively promote foam cell formation in the arterial wall and accumulation of the lipid core, driving the progression of atherosclerotic lesions. The image was generated with full licensed BioRender.com

Candidate Homo sapiens genes, from OCR of the figure and alias matching: ECT, RET, MDH2, FH, OGDH, VDAC1, BAX, CGAS, AIM2, TBK1, IRF3
